Automatic matches of the figure's words to Homo sapiens gene names (unchecked): CTLA4, CD28, FOXP3

Caption: (A) Natural Tregs arise in the thymus under homeostatic conditions, through the integration of a myriad of local thymic factors. Thymically derived natural Tregs defend against autoimmunity. (B) Adaptive Tregs arise in the periphery (outside the thymus), either from natural Tregs receiving additional signals or through an independent pathway. Both natural and adaptive Tregs might contribute to tumor immunopathology. CTLA4, cytotoxic T lymphocyte–associated antigen 4.
Paper: Tregs and rethinking cancer immunotherapy. Tyler J. Curiel. J Clin Invest. 2007 May 1;117(5):1167-1174. PMC1857250, Figure 2
Pathway figure: Tregs and rethinking cancer immunotherapy
